Pathway figure: Proposed model of rituximab (RTX)-mediated inhibition of the nuclear factorKB (NFKB) pathway in primary Sjögren syndrome salivary gland epithelial cells (pSS SGEC)
Paper: Rituximab-mediated Raf kinase inhibitor protein induction modulates NF-κB in Sjögren syndrome. Margherita Sisto, et al. Immunology. 2014 Sep;143(1):42-51. PMC4137954, Figure 4
Possible Homo sapiens genes, matched automatically to the figure's text: MS4A1, NFKB1, PEBP1

Caption: Proposed model of rituximab (RTX)-mediated inhibition of the nuclear factor-κB (NF-κB) pathway in primary Sjögren syndrome salivary gland epithelial cells (pSS SGEC). The NF-κB signalling pathway is constitutively active in pSS SGEC and these cells express low levels of Raf-1 kinase inhibitor protein (RKIP). In a co-culture system with pSS lymphocytes, on ligation to CD20, RTX up-regulates RKIP expression. RKIP inhibits the activity of the NF-κB pathway, culminating in decreased expression of NF-κB-dependent pro-inflammatory genes.
